# FOS (Fos proto-oncogene, AP-1 transcription factor subunit) (part 2 of 2)

Organism: Homo sapiens
Source: OmniPath curated transcription factor targets

Targets, with the resources that list them, continued:
- MAF1: ENCODE-proximal
- MAFK: DoRothEA, ENCODE-proximal, HOCOMOCO, PAZAR
- MAGEC2: ENCODE-distal
- MAP2K3: DoRothEA, ENCODE-proximal, PAZAR
- MAPK4: KEGG
- MARCHF4 (membrane associated ring-CH-type finger 4): DoRothEA, ENCODE-proximal, PAZAR
- MCFD2: DoRothEA, ENCODE-distal, PAZAR
- ME3: DoRothEA, ENCODE-distal, PAZAR, ReMap
- MELTF: CollecTRI, DoRothEA, ExTRI, PAZAR, TRRUST; PMID 8836133
- MIF: KEGG
- MLH1: ENCODE-proximal
- MMP1: CollecTRI, DoRothEA, DoRothEA-A, ENCODE-proximal, ExTRI, HTRI, HTRIdb, IntAct, JASPAR, KEGG, NTNU.Curated, TRRUST; PMID 10684971, 10914841, 11665970, 15090544, 15467742, 16380175, 19028685, 20463008 and 1 more
- MMP3: CollecTRI, DoRothEA, ExTRI, GEREDB, KEGG, RegNetwork, TRED, TRRUST; PMID 20609072, 23608488, 8921230, 8957070, 9334186
- MMP7: CollecTRI, DoRothEA, ExTRI, IntAct, JASPAR, NTNU.Curated, TRRUST; PMID 11774399, 22076613
- MMP9: CollecTRI, DoRothEA, ExTRI, GEREDB, KEGG, KEGG-MEDICUS, NTNU.Curated, PAZAR, TRRUST; PMID 10935492, 11774399, 12032150, 15319566, 16554298, 16882662, 18809380, 21047770 and 8 more
- MOGAT2: ENCODE-distal
- MPG: ENCODE-proximal
- MPHOSPH6: DoRothEA, ENCODE-distal, PAZAR
- MPND: DoRothEA, ENCODE-proximal, PAZAR; PMID 20139302
- MPP4: ENCODE-proximal
- MPV17L2: DoRothEA, ENCODE-proximal, PAZAR; PMID 20139302
- MPZL1: DoRothEA, ENCODE-proximal, PAZAR, ReMap
- MRGPRF: DoRothEA, ENCODE-distal, PAZAR
- MSANTD3: DoRothEA, ENCODE-proximal, JASPAR, PAZAR
- MSANTD4 (Myb/SANT DNA binding domain containing 4 with coiled-coils): DoRothEA, ENCODE-proximal, PAZAR; PMID 20139302
- MSH5: ENCODE-proximal
- MSMO1: DoRothEA, ENCODE-proximal, PAZAR; PMID 20139302
- MT-CO2: DoRothEA, HTRIdb, KEGG; PMID 9620167
- MT2A: DoRothEA, ENCODE-proximal, PAZAR
- MTFR2: DoRothEA, ENCODE-proximal, PAZAR
- MTMR12: DoRothEA, ENCODE-proximal, PAZAR; PMID 20139302
- MTMR4: DoRothEA, ENCODE-proximal, HOCOMOCO, PAZAR; PMID 20139302
- MTOR: DoRothEA, ENCODE-proximal, KEGG, PAZAR; PMID 20139302
- MTR: DoRothEA, ENCODE-proximal, PAZAR
- MTRNR2L4: ENCODE-distal
- MTTP: DoRothEA, ENCODE-distal, HOCOMOCO, PAZAR
- MUC5B: KEGG
- MVD: DoRothEA, ENCODE-proximal, PAZAR
- MXD1: DoRothEA, PAZAR; PMID 20139302
- MXD4: DoRothEA, PAZAR; PMID 20139302
- MXRA7: DoRothEA, PAZAR; PMID 20139302
- MYC: ARACNe-GTEx, CollecTRI, DoRothEA, ExTRI, GEREDB, IntAct, KEGG, NTNU.Curated, PAZAR, TRRUST; PMID 11939505, 1696944, 20410304, 2139817, 21607323, 2463066, 2498162, 7654239 and 3 more
- MYEOV: DoRothEA, ENCODE-proximal, PAZAR, ReMap
- MYO16: DoRothEA, ENCODE-distal, PAZAR
- NAIF1: DoRothEA, ENCODE-proximal, PAZAR
- NAT1: CollecTRI, DoRothEA, DoRothEA-A, HTRI, HTRIdb, PAZAR; PMID 12946272
- NCDN: DoRothEA, ENCODE-proximal, PAZAR
- NDUFAF8: ENCODE-proximal
- NEFL: CollecTRI, DoRothEA, PAZAR, TRRUST; PMID 8180132
- NEK3: ENCODE-distal
- NEMP1: DoRothEA, ENCODE-proximal, PAZAR
- NFATC2IP (nuclear factor of activated T cells 2 interacting protein): DoRothEA, ENCODE-proximal, PAZAR; PMID 20139302
- NFKB1: CollecTRI, DoRothEA, PAZAR, TRRUST; PMID 20188076
- NFYC: DoRothEA, PAZAR; PMID 20139302
- NGDN: DoRothEA, ENCODE-proximal, PAZAR
- NGF: CollecTRI, DoRothEA, ExTRI, NTNU.Curated, PAZAR, TRRUST; PMID 2111020, 2849107, 8473354, 8717334, 9221899
- NIBAN2: DoRothEA, ENCODE-proximal, PAZAR, ReMap
- NIPAL3: DoRothEA, ENCODE-proximal, PAZAR
- NLE1: DoRothEA, ENCODE-proximal, PAZAR
- NLK: DoRothEA, PAZAR; PMID 20139302
- NOP53: ENCODE-distal
- NOS2: CollecTRI, DoRothEA, ExTRI, GEREDB, PAZAR, TRRUST; PMID 12788789, 14565925, 14686613, 7679081, 8603591, 9776360
- NOS3: DoRothEA, ENCODE-distal, PAZAR
- NOTCH3: DoRothEA, ENCODE-distal, PAZAR
- NOTUM: ENCODE-distal
- NPHP4: DoRothEA, ENCODE-proximal, PAZAR
- NPPA: CollecTRI, DoRothEA, ExTRI, GEREDB, NTNU.Curated, RegNetwork, TRED, TRRUST; PMID 1530876, 19538471, 7721415, 8417355, 9403552
- NPY: CollecTRI, DoRothEA, ExTRI, GEREDB, TRRUST; PMID 15157984, 8036020
- NQO1: CollecTRI, DoRothEA, DoRothEA-A, ExTRI, GEREDB, HTRI, HTRIdb, NTNU.Curated, PAZAR, RegNetwork, TRED, TRRUST; PMID 8004128, 8065332, 8375015, 8962164, 9058597
- NR0B2: ENCODE-distal
- NRL: DoRothEA, PAZAR; PMID 20139302
- NTF3: CollecTRI, DoRothEA, RegNetwork, TRED, TRRUST; PMID 7733919
- NTS: CollecTRI, DoRothEA, GEREDB, RegNetwork, TRED, TRRUST; PMID 7675173, 7791794, 7804603, 7914659, 8182549
- NUBP2: ENCODE-proximal
- NUCB2 (nucleobindin 2): DoRothEA, ENCODE-distal, HOCOMOCO, PAZAR
- NUMB: DoRothEA, ENCODE-proximal, PAZAR; PMID 20139302
- OCIAD2: DoRothEA, ENCODE-proximal, PAZAR
- OIP5: DoRothEA, PAZAR; PMID 20139302
- OPA1: DoRothEA, ENCODE-distal, PAZAR
- ORMDL2: DoRothEA, ENCODE-proximal, PAZAR; PMID 20139302
- OSBP: DoRothEA, ENCODE-proximal, PAZAR; PMID 20139302
- OSGEP: ENCODE-proximal
- OSGEPL1: KEGG
- OXTR: CollecTRI, DoRothEA, ExTRI, NTNU.Curated, TRRUST; PMID 10218980
- P2RY8: ENCODE-distal
- P4HB: DoRothEA, ENCODE-proximal, PAZAR; PMID 20139302
- PABPN1: DoRothEA, PAZAR; PMID 20139302
- PAIP2B: DoRothEA, ENCODE-proximal, PAZAR
- PALS2: DoRothEA, ENCODE-distal, PAZAR
- PARP4: DoRothEA, ENCODE-proximal, PAZAR
- PCK2: CollecTRI, DoRothEA, GEREDB, TRRUST; PMID 1325459
- PCLAF: DoRothEA, ENCODE-proximal, PAZAR
- PCNT: ENCODE-proximal
- PDCD1LG2: ENCODE-proximal
- PDE4DIP: DoRothEA, ENCODE-proximal, PAZAR
- PDE6D (phosphodiesterase 6D): ENCODE-proximal
- PDGFB: DoRothEA, KEGG, KEGG-MEDICUS, PAZAR
- PDHA1: CollecTRI, DoRothEA, PAZAR, RegNetwork, TRED, TRRUST; PMID 8476854
- PDXP: DoRothEA, ENCODE-proximal, PAZAR; PMID 20139302
- PEG10: ENCODE-distal
- PENK: CollecTRI, DoRothEA, DoRothEA-A, ExTRI, GEREDB, NTNU.Curated, PAZAR, RegNetwork, TRED; PMID 1828294, 2512642, 7477937, 7568884, 7894225, 8346209, 8632147, 9147818
- PGD: DoRothEA, ENCODE-proximal, PAZAR
- PGP: DoRothEA, ENCODE-proximal, PAZAR; PMID 20139302
- PGR: CollecTRI, DoRothEA, DoRothEA-A, ExTRI, HTRI, HTRIdb, JASPAR, NTNU.Curated, RegNetwork, TRED, TRRUST; PMID 12446585, 14684847, 16293641
- PGS1: ENCODE-proximal
- PHPT1: DoRothEA, PAZAR; PMID 20139302
- PHTF2: DoRothEA, ENCODE-proximal, PAZAR
- PIGZ: ENCODE-distal
- PIK3R5: ENCODE-distal
- PIP4P1: DoRothEA, ENCODE-proximal, PAZAR
- PKIA: ENCODE-proximal
- PKM: DoRothEA, ENCODE-proximal, PAZAR
- PLAU: CollecTRI, DoRothEA, PAZAR, TRRUST; PMID 11774399
- PLAUR: CollecTRI, DoRothEA, DoRothEA-A, ExTRI, NTNU.Curated, PAZAR, RegNetwork, TRED, TRRUST; PMID 10471035, 8798512
- PLEC: DoRothEA, ENCODE-proximal, PAZAR
- PMEL: DoRothEA, PAZAR; PMID 20139302
- PMF1: DoRothEA, ENCODE-proximal, PAZAR
- PNKD (PNKD metallo-beta-lactamase domain containing): DoRothEA, ENCODE-proximal, PAZAR
- PNPO: DoRothEA, ENCODE-proximal, PAZAR
- PPDPFL: ENCODE-distal
- PPIA: DoRothEA, ENCODE-proximal, PAZAR
- PPM1B: DoRothEA, PAZAR; PMID 20139302
- PPP1R13L: ENCODE-distal
- PPP1R15A: ARACNe-GTEx, DoRothEA, ENCODE-proximal, HOCOMOCO, PAZAR
- PPP1R3F: DoRothEA, PAZAR; PMID 20139302
- PPP6R3: DoRothEA, JASPAR, PAZAR; PMID 20139302
- PRADC1: ENCODE-proximal
- PRG4: ENCODE-distal
- PRKACA: CollecTRI, DoRothEA, ENCODE-proximal, ExTRI, PAZAR; PMID 10535756, 1331087, 1663213, 20139302
- PRMT1: DoRothEA, ENCODE-distal, ENCODE-proximal, PAZAR; PMID 20139302
- PROSER3: ENCODE-proximal
- PRPF40A: DoRothEA, ENCODE-proximal, PAZAR; PMID 20139302
- PRR11: DoRothEA, ENCODE-proximal, PAZAR; PMID 20139302
- PRR15L: ENCODE-distal
- PSAP: DoRothEA, ENCODE-proximal, PAZAR
- PSMA5: DoRothEA, ENCODE-proximal, PAZAR
- PSME4: DoRothEA, ENCODE-distal, PAZAR
- PTBP1: DoRothEA, ENCODE-proximal, PAZAR
- PTGER4 (prostaglandin E receptor 4): DoRothEA, ENCODE-proximal, PAZAR
- PTGS2: ARACNe-GTEx, CollecTRI, DoRothEA, DoRothEA-A, ExTRI, HTRI, HTRIdb, KEGG, RegNetwork, TRED, TRRUST; PMID 11278336, 12057991, 15772294, 17440114, 17556653, 8906578, 9620167
- PTPN7: ENCODE-distal
- PTPRB: DoRothEA, ENCODE-distal, ENCODE-proximal, PAZAR
- PTTG1IP: DoRothEA, ENCODE-proximal, PAZAR
- PWWP2A: DoRothEA, ENCODE-proximal, PAZAR; PMID 20139302
- PXMP4: DoRothEA, ENCODE-proximal, PAZAR; PMID 20139302
- PXT1: DoRothEA, ENCODE-proximal, PAZAR
- QKI: DoRothEA, ENCODE-distal, PAZAR
- RAB11B (RAB11B, member RAS oncogene family): DoRothEA, ENCODE-proximal, PAZAR; PMID 20139302
- RAB34: ENCODE-distal
- RAB3A: DoRothEA, ENCODE-proximal, PAZAR; PMID 20139302
- RAB3IL1: DoRothEA, ENCODE-distal, PAZAR
- RAB40C: DoRothEA, ENCODE-proximal, PAZAR; PMID 20139302
- RAB4B: DoRothEA, ENCODE-proximal, JASPAR, PAZAR
- RAB5B: ENCODE-proximal
- RAD9A: DoRothEA, ENCODE-proximal, PAZAR
- RASA2: DoRothEA, ENCODE-proximal, PAZAR
- RASGRP1: DoRothEA, ENCODE-distal, PAZAR
- RASSF7: DoRothEA, ENCODE-proximal, PAZAR
- RBM15: DoRothEA, ENCODE-proximal, PAZAR; PMID 20139302
- RBM27: DoRothEA, ENCODE-proximal, PAZAR; PMID 20139302
- RBM38 (RNA binding motif protein 38): DoRothEA, PAZAR; PMID 20139302
- RBM4: ENCODE-proximal
- RBPJ: DoRothEA, ENCODE-distal, PAZAR
- RECQL: DoRothEA, ENCODE-proximal, PAZAR
- RFWD3: DoRothEA, ENCODE-proximal, PAZAR; PMID 20139302
- RFX1: DoRothEA, ENCODE-proximal, PAZAR; PMID 20139302
- RHBG: ENCODE-distal
- RHCE (Rh blood group CcEe antigens): DoRothEA, PAZAR; PMID 20139302
- RHPN1 (rhophilin Rho GTPase binding protein 1): ENCODE-proximal
- RHPN1-AS1: DoRothEA, ENCODE-proximal, PAZAR
- RIPOR3: DoRothEA, ENCODE-distal, PAZAR
- RNASE1: DoRothEA, ENCODE-distal, PAZAR
- RNASE4: DoRothEA, ENCODE-distal, PAZAR
- RNASEK: DoRothEA, ENCODE-proximal, PAZAR
- RND1: DoRothEA, ENCODE-proximal, PAZAR
- RNF5: DoRothEA, ENCODE-proximal, PAZAR; PMID 20139302
- ROBO4: ENCODE-proximal
- ROGDI: DoRothEA, PAZAR; PMID 20139302
- RPL12: ENCODE-distal
- RPL32 (ribosomal protein L32): ENCODE-distal
- RTN4: DoRothEA, ENCODE-proximal, HOCOMOCO, PAZAR, ReMap
- RUVBL1: DoRothEA, ENCODE-proximal, PAZAR
- S100A10: DoRothEA, ENCODE-proximal, PAZAR
- S100A14: KEGG
- S100A2: DoRothEA, ENCODE-proximal, PAZAR
- S100A6: DoRothEA, ENCODE-proximal, PAZAR
- S100A8: KEGG
- S100A9: KEGG
- SACK1D: DoRothEA, ENCODE-proximal, PAZAR
- SAMSN1: DoRothEA, ENCODE-distal, PAZAR
- SARNP: ENCODE-proximal
- SCLY: DoRothEA, ENCODE-distal, PAZAR
- SCN8A: DoRothEA, ENCODE-distal, PAZAR
- SCYL1: KEGG
- SDCBP2: ENCODE-proximal
- SDF2L1: DoRothEA, ENCODE-proximal, PAZAR; PMID 20139302
- SEC22B: ENCODE-proximal
- SELE: KEGG
- SELL: ENCODE-distal
- SEMA3A: DoRothEA, ENCODE-distal, PAZAR, ReMap
- SENP3: DoRothEA, PAZAR; PMID 20139302
- SERBP1: ENCODE-distal
- SERPINA3: CollecTRI, DoRothEA, GEREDB, PAZAR; PMID 10828073, 11027208
- SERPIND1: DoRothEA, ENCODE-distal, HOCOMOCO, PAZAR
- SERPINE1: CollecTRI, DoRothEA, ENCODE-proximal, ExTRI, NTNU.Curated, PAZAR; PMID 11223948, 12390531, 8917435
- SERTAD2: DoRothEA, PAZAR; PMID 20139302
- SETD5: DoRothEA, PAZAR; PMID 20139302
- SFPQ: DoRothEA, ENCODE-proximal, PAZAR
- SFRP1: DoRothEA, ENCODE-distal, PAZAR
- SGK1: DoRothEA, ENCODE-proximal, PAZAR
- SH2B3: DoRothEA, ENCODE-proximal, PAZAR
- SH3TC2: DoRothEA, ENCODE-proximal, PAZAR
- SHARPIN: DoRothEA, ENCODE-proximal, PAZAR; PMID 20139302
- SHC1: DoRothEA, ENCODE-proximal, PAZAR; PMID 20139302
- SHKBP1: ENCODE-proximal
- SIN3A: DoRothEA, ENCODE-proximal, PAZAR; PMID 20139302
- SKA2: ENCODE-proximal
- SLC10A2: CollecTRI, DoRothEA, ExTRI, GEREDB, NTNU.Curated, TRRUST; PMID 12454857, 16890608, 24309182
- SLC13A3: ENCODE-distal
- SLC25A21: DoRothEA, ENCODE-distal, PAZAR
- SLC25A25: DoRothEA, ENCODE-proximal, PAZAR; PMID 20139302
- SLC25A41: DoRothEA, PAZAR; PMID 20139302
- SLC25A42: DoRothEA, ENCODE-proximal, PAZAR; PMID 20139302
- SLC25A45: DoRothEA, ENCODE-proximal, HOCOMOCO, PAZAR
- SLC26A2: DoRothEA, ENCODE-proximal, PAZAR
- SLC39A5: ENCODE-distal
- SLC40A1: ENCODE-distal
- SLC41A2: DoRothEA, ENCODE-distal, PAZAR
- SLC46A3: DoRothEA, ENCODE-proximal, PAZAR
- SLC4A8: DoRothEA, ENCODE-distal, PAZAR
- SMAD3: DoRothEA, ENCODE-proximal, PAZAR, ReMap
- SMAD4: CollecTRI, DoRothEA, PAZAR, RegNetwork, TRED, TRRUST; PMID 11854297
- SMAD7: CollecTRI, DoRothEA, ExTRI, FANTOM4, PAZAR, TRRUST; PMID 15579469
- SMC3: KEGG
- SMIM29: ENCODE-proximal
- SNX12: DoRothEA, ENCODE-proximal, HOCOMOCO, PAZAR
- SNX32: DoRothEA, ENCODE-proximal, PAZAR
- SOAT2: ENCODE-distal
- SOD3: ENCODE-distal
- SORBS2: DoRothEA, ENCODE-proximal, PAZAR, ReMap
- SOX7: CollecTRI, DoRothEA, TRRUST; PMID 22171135
- SP1: DoRothEA, ENCODE-proximal, PAZAR; PMID 20139302
- SP2: DoRothEA, ENCODE-proximal, PAZAR; PMID 20139302
- SPAG7: DoRothEA, PAZAR; PMID 20139302
- SPATA12: DoRothEA, ENCODE-proximal, HOCOMOCO, PAZAR
- SPATC1L: DoRothEA, ENCODE-proximal, PAZAR
- SPC25: DoRothEA, ENCODE-proximal, PAZAR
- SPI1: CollecTRI, DoRothEA, ENCODE-distal, TRRUST; PMID 9988737
- SPINK5: ENCODE-distal
- SPMIP3: DoRothEA, ENCODE-proximal, PAZAR
- SPRED2: DoRothEA, ENCODE-proximal, PAZAR
- SPRR3: CollecTRI, DoRothEA, PAZAR, RegNetwork, TRED, TRRUST; PMID 9889002
- SPRYD3: DoRothEA, ENCODE-proximal, PAZAR
- SPSB3: DoRothEA, ENCODE-proximal, PAZAR; PMID 20139302
- SPTBN4: DoRothEA, PAZAR; PMID 20139302
- SPTLC2: DoRothEA, ENCODE-proximal, PAZAR; PMID 20139302
- SRR: CollecTRI, DoRothEA, JASPAR, RegNetwork, TRED, TRRUST; PMID 15681805
- STAR (steroidogenic acute regulatory protein): CollecTRI, DoRothEA, DoRothEA-A, ENCODE-distal, ExTRI, PAZAR, SIGNOR, TRRUST; PMID 11911955, 14673133, 18974265, 19022561, 19150388
- STIP1: DoRothEA, ENCODE-proximal, PAZAR; PMID 20139302
- STK40: DoRothEA, ENCODE-proximal, HOCOMOCO, PAZAR, ReMap; PMID 20139302
- STT3A (STT3 oligosaccharyltransferase complex catalytic subunit A): DoRothEA, ENCODE-proximal, PAZAR; PMID 20139302
- SUB1: DoRothEA, ENCODE-distal, PAZAR
- SULT1A1: ENCODE-distal
- SULT1A4: ENCODE-distal
- SULT2A1: DoRothEA, ENCODE-distal, PAZAR
- SVEP1: DoRothEA, ENCODE-distal, PAZAR
- SWSAP1: DoRothEA, PAZAR; PMID 20139302
- SYNPO (synaptopodin): DoRothEA, ENCODE-proximal, JASPAR, PAZAR
- SYP: DoRothEA, PAZAR; PMID 20139302
- TANGO2 (transport and golgi organization 2 homolog): DoRothEA, ENCODE-proximal, PAZAR; PMID 20139302
- TARS2: DoRothEA, ENCODE-proximal, PAZAR
- TBC1D10B: DoRothEA, PAZAR; PMID 20139302
- TBX21: KEGG
- TCERG1: DoRothEA, ENCODE-proximal, PAZAR; PMID 20139302
- TCF19: DoRothEA, ENCODE-proximal, PAZAR
- TDRKH: DoRothEA, ENCODE-proximal, PAZAR; PMID 20139302
- TEPSIN: DoRothEA, ENCODE-proximal, PAZAR; PMID 20139302
- TEX15: DoRothEA, ENCODE-distal, PAZAR
- TEX19: DoRothEA, PAZAR; PMID 20139302
- TFPI: DoRothEA, ENCODE-proximal, PAZAR
- TGFBR2 (transforming growth factor beta receptor 2): ENCODE-proximal
- THBS1 (thrombospondin 1): ENCODE-distal
- THOC6: ENCODE-proximal
- TICRR: DoRothEA, ENCODE-proximal, JASPAR, PAZAR; PMID 20139302
- TJP2: DoRothEA, ENCODE-proximal, PAZAR, ReMap
- TKFC: ENCODE-distal
- TM2D2: ENCODE-proximal
- TM4SF1 (transmembrane 4 L six family member 1): ENCODE-proximal
- TM4SF18: DoRothEA, ENCODE-proximal, PAZAR
- TMEM156: DoRothEA, ENCODE-proximal, PAZAR
- TMEM160: DoRothEA, ENCODE-proximal, PAZAR; PMID 20139302
- TMEM161A: DoRothEA, ENCODE-proximal, PAZAR
- TMEM212: DoRothEA, ENCODE-proximal, PAZAR
- TMEM255B: ENCODE-distal
- TMEM37: ENCODE-distal
- TMEM45A: DoRothEA, ENCODE-proximal, PAZAR
- TMEM53: ENCODE-proximal
- TMEM60 (transmembrane protein 60): DoRothEA, ENCODE-proximal, PAZAR; PMID 20139302
- TMEM94: DoRothEA, ENCODE-proximal, PAZAR
- TNFRSF10B: DoRothEA, ENCODE-proximal, PAZAR
- TNFRSF12A: DoRothEA, ENCODE-proximal, PAZAR
- TNFRSF13B (TNF receptor superfamily member 13B): ENCODE-distal
- TNFRSF19: DoRothEA, ENCODE-distal, PAZAR
- TNFRSF1A: ENCODE-proximal
- TNPO1: DoRothEA, ENCODE-proximal, PAZAR
- TNRC6B: DoRothEA, ENCODE-proximal, PAZAR, ReMap; PMID 20139302
- TOM1: DoRothEA, PAZAR; PMID 20139302
- TOM1L2 (target of myb1 like 2 membrane trafficking protein): DoRothEA, ENCODE-proximal, PAZAR
- TOMM40: DoRothEA, ENCODE-proximal, PAZAR; PMID 20139302
- TOP2A (DNA topoisomerase II alpha): DoRothEA, ENCODE-proximal, PAZAR; PMID 20139302
- TOX4: ENCODE-distal
- TP53: CollecTRI, DoRothEA, ExTRI, FANTOM4, KEGG, NTNU.Curated, RegNetwork, TRED, TRRUST; PMID 10348347
- TPCN1: DoRothEA, ENCODE-proximal, PAZAR
- TPM1: ENCODE-distal
- TPP1: DoRothEA, ENCODE-proximal, PAZAR
- TRAF2: DoRothEA, ENCODE-proximal, PAZAR; PMID 20139302
- TRAFD1: DoRothEA, ENCODE-proximal, PAZAR
- TRAPPC6A: DoRothEA, PAZAR; PMID 20139302
- TRIB1 (tribbles pseudokinase 1): ARACNe-GTEx, DoRothEA, ENCODE-proximal, HOCOMOCO, PAZAR
- TRIM73: ENCODE-distal
- TSPEAR: DoRothEA, PAZAR; PMID 20139302
- TTBK2: DoRothEA, ENCODE-proximal, PAZAR
- TTR: ENCODE-distal
- TUBA1C: DoRothEA, ENCODE-proximal, PAZAR
- TUBB4B (tubulin beta 4B class IVb): DoRothEA, ENCODE-proximal, PAZAR; PMID 20139302
- TXNDC5: ENCODE-distal
- TXNRD1: DoRothEA, ENCODE-proximal, PAZAR
- TYK2: DoRothEA, ENCODE-proximal, PAZAR
- UBC: ARACNe-GTEx, DoRothEA, ENCODE-proximal, PAZAR
- UBE2C: DoRothEA, ENCODE-proximal, PAZAR
- UBXN6: DoRothEA, PAZAR; PMID 20139302
- UGGT1: KEGG
- UGP2: DoRothEA, ENCODE-proximal, PAZAR
- UNC45B: DoRothEA, ENCODE-proximal, PAZAR
- UNG: DoRothEA, ENCODE-proximal, PAZAR
- UNK: ENCODE-proximal
- UPP1: CollecTRI, DoRothEA, ENCODE-proximal, ExTRI, NTNU.Curated, PAZAR; PMID 16537893
- USP20: DoRothEA, ENCODE-distal, PAZAR
- USP5 (ubiquitin specific peptidase 5): DoRothEA, PAZAR; PMID 20139302
- USP53: DoRothEA, ENCODE-proximal, PAZAR
- UVRAG: DoRothEA, ENCODE-proximal, PAZAR; PMID 20139302
- VEGFA: CollecTRI, DoRothEA, ExTRI, KEGG, KEGG-MEDICUS, NTNU.Curated, PAZAR; PMID 11353786, 12163680
- VEGFD: CollecTRI, DoRothEA, ExTRI, KEGG, NTNU.Curated, TRRUST; PMID 19136250, 23157741
- VGLL4: ENCODE-proximal
- VIM: DoRothEA, ENCODE-proximal, PAZAR; PMID 7986748
- VIP: CollecTRI, DoRothEA, GEREDB, PAZAR, RegNetwork, TRED; PMID 20688121, 10464293, 1847391
- WASF2: DoRothEA, ENCODE-proximal, HOCOMOCO, PAZAR
- WASHC2A: ENCODE-proximal
- WBP1: DoRothEA, ENCODE-proximal, PAZAR; PMID 20139302
- WDCP: DoRothEA, ENCODE-proximal, PAZAR
- WDR45: DoRothEA, ENCODE-proximal, JASPAR, PAZAR
- WEE1: CollecTRI, DoRothEA, ENCODE-proximal, ExTRI, NTNU.Curated, PAZAR; PMID 11500387, 16000406
- WFDC1: ENCODE-distal
- WHAMM: DoRothEA, PAZAR; PMID 20139302
- WWC2: DoRothEA, ENCODE-distal, PAZAR
- XAB2: DoRothEA, ENCODE-proximal, PAZAR
- XG: DoRothEA, ENCODE-distal, PAZAR
- XRCC3: ENCODE-proximal
- YBX1: DoRothEA, ENCODE-proximal, PAZAR; PMID 20139302
- YIF1A: DoRothEA, ENCODE-proximal, PAZAR; PMID 20139302
- YJU2: DoRothEA, ENCODE-proximal, PAZAR
- YPEL1: DoRothEA, ENCODE-proximal, PAZAR
- ZBTB20: DoRothEA, ENCODE-proximal, JASPAR, PAZAR, ReMap; PMID 20139302
- ZBTB3: DoRothEA, ENCODE-proximal, PAZAR; PMID 20139302
- ZBTB32: DoRothEA, PAZAR; PMID 20139302
- ZBTB5: DoRothEA, PAZAR; PMID 20139302
- ZFYVE21: DoRothEA, ENCODE-proximal, PAZAR; PMID 20139302
- ZKSCAN2: DoRothEA, ENCODE-distal, PAZAR
- ZMYM2: DoRothEA, ENCODE-proximal, PAZAR
- ZMYM5: DoRothEA, ENCODE-proximal, PAZAR
- ZNF138: DoRothEA, ENCODE-proximal, PAZAR
- ZNF143: DoRothEA, ENCODE-proximal, PAZAR; PMID 20139302
- ZNF280D: DoRothEA, ENCODE-distal, HOCOMOCO, PAZAR
- ZNF436: DoRothEA, ENCODE-proximal, PAZAR
- ZNF438: DoRothEA, ENCODE-proximal, PAZAR, ReMap
- ZNF555: DoRothEA, ENCODE-proximal, PAZAR; PMID 20139302
- ZNF564: DoRothEA, ENCODE-proximal, PAZAR
- ZNF574: DoRothEA, ENCODE-proximal, PAZAR; PMID 20139302
- ZNF595: DoRothEA, ENCODE-proximal, PAZAR
- ZNF687: DoRothEA, ENCODE-proximal, PAZAR; PMID 20139302
- ZNF689: DoRothEA, ENCODE-proximal, PAZAR
- ZNF691: DoRothEA, ENCODE-proximal, PAZAR
- ZNF718: DoRothEA, ENCODE-proximal, PAZAR
- ZNF76: DoRothEA, ENCODE-proximal, PAZAR
- ZNF77: DoRothEA, ENCODE-proximal, PAZAR; PMID 20139302
- ZNF774: DoRothEA, ENCODE-proximal, PAZAR
- ZNF775: DoRothEA, ENCODE-proximal, PAZAR; PMID 20139302
- ZNF8: DoRothEA, ENCODE-proximal, PAZAR
- ZSWIM1: DoRothEA, ENCODE-proximal, PAZAR; PMID 20139302
- ZSWIM3: DoRothEA, ENCODE-proximal, PAZAR
- ZSWIM4: DoRothEA, ENCODE-proximal, PAZAR; PMID 20139302
- ZSWIM6: DoRothEA, ENCODE-proximal, PAZAR
